EPAS1-VHL complex
Homo sapiens, CORUM

A well-established physiological response to hypoxia in humans is the upregulation of the erythropoietin (EPO) gene, which serves as the primary regulator of red blood cell production. Important factors involved in the regulation of EPO include EPAS1, along with its associated cofactors EGLN1 and VHL.

Functions: response to hypoxia; regulation of DNA-templated transcription; signal transduction
Cell line: in vitro
Purification: gst pull down
Reference: PMID 19208626

Subunits (2):
- EPAS1 (endothelial PAS domain protein 1): Endothelial PAS domain-containing protein 1
- VHL (von Hippel-Lindau tumor suppressor): von Hippel-Lindau disease tumor suppressor
